Candidate Homo sapiens genes, from OCR of the figure and alias matching: APC, CD4, CTLA4, CD80, CD86, CD28, CD83, FOXP3

Caption: Potential mechanisms include: (A) Limiting direct presentation of ESC derived antigens: Limited MHC-II expression by ESCs favors the indirect pathway of antigen recognition wherein ESC-derived antigens (orange) are either shed from the surface or collected from dying/apoptotic ESCs by recipient APCs (blue) and re-presented to recipient T cells. In the direct pathway (left side of panel), T cells engage with APCs of donor origin (red) and recognize the donor APC’s MHC-II molecule and/or donor-derived antigen. (B) Expression of ESC-arginase I depletes L-arginine (orange circles) from the local environment, which renders responder T cells unresponsive, possibly through downregulation of the TCR-associated CD3-ζ chain (green). (C) hESC protein extracts (pink circles) may prevent the maturation of dendritic cells by decreasing the expression of CD80, HLA-DR, and CD83, as well as decreasing the production of IL-12p40 (yellow circle), which presumably will decrease the expression of IL-12 and IL-23. (D) Future studies may clarify whether ESCs can influence the polarization of naïve T cells towards a regulatory phenotype; the question marks indicate that the mechanism remains to be clarified.
Paper: Pluripotent Stem Cells: Immune to the Immune system?. Jeremy I. Pearl, et al. Sci Transl Med. ;4(164):164ps25-164ps25. PMC3638038, Figure 1
Pathway figure: Pluripotent Stem Cells: Immune to the Immune system?
